RHEA:85519: L-lysyl(56)-[histone H3] + S-adenosyl-L-methionine = N(6)-methyl-L-lysyl(56)-[histone H3] + S-adenosyl-L-homocysteine + H(+)

Participants:
- L-lysyl(56)-[histone H3]: GENERIC:20681; reactive part L-lysine residue (CHEBI:29969, position 56)
- S-adenosyl-L-methionine [S-adenosyl-L-methionine zwitterion]: CHEBI:59789; formula C15H23N6O5S, charge 1; SMILES C[S+](CC[C@H]([NH3+])C(=O)[O-])C[C@H]1O[C@@H](n2cnc3c(N)ncnc32)[C@H](O)[C@@H]1O
- N(6)-methyl-L-lysyl(56)-[histone H3]: GENERIC:20682; reactive part N(6)-methyl-L-lysine residue (CHEBI:61929, position 56)
- S-adenosyl-L-homocysteine [S-adenosyl-L-homocysteine zwitterion]: CHEBI:57856; formula C14H20N6O5S, charge 0; SMILES Nc1ncnc2c1ncn2[C@@H]1O[C@H](CSCC[C@H]([NH3+])C(=O)[O-])[C@@H](O)[C@H]1O
- H(+) [hydron]: CHEBI:15378; formula H, charge 1; SMILES [H+]
Reaction SMILES (left to right): *N[C@@H](CCCC[NH3+])C(*)=O.C[S+](CC[C@H]([NH3+])C(=O)[O-])C[C@H]1O[C@@H](N2C=NC3=C2N=CN=C3N)[C@H](O)[C@@H]1O>>*N[C@@H](CCCC[NH2+]C)C(*)=O.NC1=NC=NC2=C1N=CN2[C@@H]1O[C@H](CSCC[C@H]([NH3+])C(=O)[O-])[C@@H](O)[C@H]1O.[H+]
Status: approved, chemically balanced.
Gene Ontology function: GO:0140759 histone H3K56 methyltransferase activity

Enzymes curated in Swiss-Prot (2 proteins, 2 organisms):
- Homo sapiens (Human): EHMT2, Histone-lysine N-methyltransferase EHMT2 (Q96KQ7; physiological direction left-to-right; experimental; PMID:22387026)
- Mus musculus (Mouse): Ehmt2, Histone-lysine N-methyltransferase EHMT2 (Q9Z148; physiological direction left-to-right; experimental; PMID:22387026)

Literature: PMID:22387026
